2-iminopropanoate (cpd32744) in ModelSEED biochemistry

formula C3H5NO2, charge 0, mass 87.078; SMILES CC(=[NH2+])C(=O)[O-]; InChIKey DUAWRLXHCUAWMK-UHFFFAOYSA-N

Synonyms: 2-iminiopropanoate

MetaCyc CPD-16015; ChEBI 44400

Formed in:
- Dehydroalanine <=> 2-iminopropanoate (rxn41492)
- NH3 + Pyruvate => H2O + 2-iminopropanoate (rxn44493)